A human gene variant entry

[Variations]
  mutations; OmimVar: 601411

[Networks]
  Cytoskeleton in muscle cells (nt06539)

[Diseases]
  Dilated cardiomyopathy (H00294)
  Limb-girdle muscular dystrophy (H00593)

The variant described above: SGCD mutation
KEGG variant 6444v1, Homo sapiens
Type: Loss of function
Gene: SGCD  delta-sarcoglycan isoform 3

[References]
  Duggan DJ et al. Mutations in the delta-sarcoglycan gene are a rare cause of autosomal recessive limb-girdle muscular dystrophy (LGMD2). Neurogenetics 1:49-58 (1997) doi:10.1007/s100480050008
  Tsubata S et al. Mutations in the human delta-sarcoglycan gene in familial and sporadic dilated cardiomyopathy. J Clin Invest 106:655-62 (2000) doi:10.1172/JCI9224
